MRPL13: pathway-derived functional interactions
Reactome functional interaction network. Organism: Homo sapiens.

- MRPL13 is acted on by [catalysis, same complex, shared input] AURKAIP1, CHCHD1, DAP3, ERAL1, KGD4, MRPS10, MRPS11, MRPS12, MRPS14, MRPS15, MRPS16, MRPS17, MRPS18A, MRPS18B, MRPS18C, MRPS2, MRPS21, MRPS22, MRPS23, MRPS24, MRPS25, MRPS26, MRPS27, MRPS28, MRPS30, MRPS31, MRPS33, MRPS34, MRPS35, MRPS5, MRPS6, MRPS7, MRPS9, PTCD3.
- MRPL13 is acted on by [catalysis, shared input] MTIF2, MTIF3.
- MRPL13 is functionally linked, without direction, to [same complex, shared input] GFM1, GFM2, MRPL58, MRRF, MTRF1L, TUFM.
- MRPL13 is functionally linked, without direction, to [same complex] GADD45GIP1, MRPL1, MRPL10, MRPL11, MRPL12, MRPL14, MRPL15, MRPL16, MRPL17, MRPL18, MRPL19, MRPL2, MRPL20, MRPL21, MRPL22, MRPL23, MRPL24, MRPL27, MRPL28, MRPL3, MRPL30, MRPL32, MRPL33, MRPL34, MRPL35, MRPL36, MRPL37, MRPL38, MRPL39, MRPL4, MRPL40, MRPL41, MRPL42, MRPL43, MRPL44, MRPL45, MRPL46, MRPL47, MRPL48, MRPL49, MRPL50, MRPL51, MRPL52, MRPL53, MRPL54, MRPL55, MRPL57, MRPL9, OXA1L.